COPB2 (coatomer protein complex, subunit beta 2 (beta prime))
Signalling relations curated in SPIKE. Organism: Homo sapiens.

Interacts with: RGS4 (IP) [PMID 16189514]; RGS2 (IP) [PMID 16189514]; TNFRSF10D (Y2H) [PMID 17145710]; PRKAB1 (Y2H) [PMID 17145710]; TNIK (Y2H) [PMID 17145710]; MCC (Y2H) [PMID 17145710]; MAGEA6 (Y2H) [PMID 17145710]; TSC22D1 (Y2H) [PMID 17145710, 17353931]; ILK (Y2H) [PMID 17145710, 17353931]; RTCA (Y2H) [PMID 17145710]; CIAO1 (Y2H) [PMID 17145710]; GSTK1 (Y2H) [PMID 17145710]; CDK4 (Y2H) [PMID 17145710]; NELFCD (IP) [PMID 17353931]; BRF2 (Y2H) [PMID 17145710]; NFKB1 (IP) [PMID 14743216]; GIPC1 (Y2H) [PMID 17145710]; NDRG1 (Y2H) [PMID 17145710]; COPB1 (IP) [PMID 16713569]